Candidate Homo sapiens genes, from OCR of the figure and alias matching: MTOR, ULK1, MC1R, ATG5

Caption: Signaling pathway through which Ehux-C22 regulates miR-199a-3p targeting mTOR to induce melanosome autophagy in B16 cells
Paper: Ceramide Ehux-C22 Targets the miR-199a-3p/mTOR Signaling Pathway to Regulate Melanosomal Autophagy in Mouse B16 Cells. Jiyue Wan, et al. Int J Mol Sci. 2024 Aug;25(15). PMC11312279, F9
Pathway figure: Ceramide Ehux-C22 Targets the miR-199a-3p/mTOR Signaling Pathway to Regulate Melanosomal Autophagy in Mouse B16 Cells
